An enzyme

Reaction
* 2-(hydroxymethyl)-3-(acetamidomethylene)succinate + 2 H2O = acetate + 2-(hydroxymethyl)-4-oxobutanoate + NH3 + CO2

Reactions in KEGG
* 2-(Hydroxymethyl)-3-(acetamidomethylene)succinate + 2 H2O <=> Acetate + 2-(Hydroxymethyl)-4-oxobutanoate + Ammonia + CO2 (R04397)

Substrates
* 2-(hydroxymethyl)-3-(acetamidomethylene)succinate; H2O

Products
* acetate; 2-(hydroxymethyl)-4-oxobutanoate; NH3; CO2

Pathways
* Vitamin B6 metabolism (map00750)

This enzyme is 2-(hydroxymethyl)-3-(acetamidomethylene)succinate hydrolase.
EC 3.5.1.66
Class: Hydrolases > Acting on carbon-nitrogen bonds, other than peptide bonds > In linear amides
Systematic name: 2-(hydroxymethyl)-3-(acetamidomethylene)succinate amidohydrolase (deaminating, decarboxylating)
Also called: compound B hydrolase; alpha-hydroxymethyl-alpha'-(N-acetylaminomethylene)succinic acid hydrolase

Comment
* Involved in the degradation of pyridoxin by Pseudomonas and Arthrobacter.

History
* EC 3.5.1.66 created 1989

References
* Huynh MS and Snell EE. Enzymes of vitamin B6 degradation. Purification and properties of two N-acetylamidohydrolases. J Biol Chem 260:2379-83 (1985) PMID:3972793
